PDLIM5 (Homo sapiens): relations recorded in Comparative Toxicogenomics Database
This database curates links between chemicals and genes. Its gene-to-gene pairs are inferred by rule, often only because both genes are linked to the same chemical, so the cited papers may not show a direct effect.

PDLIM5 has its expression controlled by NOG [PMID 27188386].
PDLIM5 has its state changed by OGA.
PDLIM5 is affected by (+)-catechin [PMID 24763279]; (-)-epigallocatechin 3-gallate [PMID 16084531, 22079256]; 17beta-estradiol [PMID 19619570]; 17beta-hydroxy-5alpha-androstan-3-one [PMID 29581250]; 2,2',4,4'-Tetrabromodiphenyl ether [PMID 31675489]; 2,3,7,8-tetrachlorodibenzodioxine [PMID 19619570, 34747641]; 2,4,6-tribromophenol [PMID 31675489]; 3,3',5,5'-tetrabromobisphenol A [PMID 31675489]; Arsenic Trioxide [PMID 20458559]; Bisphenol B [PMID 34186270]; CGP 52608 [PMID 28238834]; Copper [PMID 24690739]; FR900359 [PMID 37730182]; N-acetyl-L-cysteine [PMID 16084531]; NS-398 [PMID 11494140]; acrolein [PMID 32699268]; aflatoxin B1 [PMID 27153756]; all-trans-retinoic acid [PMID 23724009, 33167477]; alpha-pinene [PMID 32699268]; aristolochic acid A [PMID 33212167]; benzatropine [PMID 34122009]; benzo[a]pyrene [PMID 19770486, 20064835, 21569818, 21871943, 22228805, 26238291 and 1 more]; benzo[a]pyrene diol epoxide I [PMID 19150397, 20018196]; bisphenol A [PMID 29275510, 34947998, 37567409]; butanal [PMID 26079696].
PDLIM5 is affected by caffeine [PMID 35688186]; chromium(6+) [PMID 30690063]; cisplatin [PMID 27392435]; clozapine [PMID 34122009]; cobalt dichloride [PMID 19320972, 19376846]; copper(II) sulfate [PMID 19549813]; coumarin [PMID 35688186]; cyclosporin A [PMID 25562108]; decabromodiphenyl ether [PMID 31675489]; diethylstilbestrol [PMID 36621641]; disulfiram [PMID 24690739]; dorsomorphin [PMID 27188386]; doxorubicin [PMID 29803840]; enzyme inhibitor [PMID 23301498]; folic acid [PMID 21867686]; gallic acid [PMID 34408198]; haloperidol [PMID 34122009]; hydrogen peroxide [PMID 18951874]; irinotecan [PMID 18927307]; ivermectin [PMID 32959892]; ketoconazole [PMID 36621641]; lead(0) [PMID 28903495]; leflunomide [PMID 28988120]; lithium chloride [PMID 15711924]; melphalan [PMID 22363485].
PDLIM5 is affected by methylmercury chloride [PMID 28001369]; nickel atom [PMID 24768652]; ozone [PMID 32699268]; paracetamol [PMID 17562736, 21420995, 25458485]; potassium chromate [PMID 22079256, 22714537]; propanal [PMID 26079696]; ribonucleotide; silicon dioxide [PMID 25895662]; sodium arsenite [PMID 28589171, 34032870]; torcetrapib [PMID 23228038]; trichostatin A [PMID 15901671, 24935251, 26272509, 27188386]; triclosan [PMID 30510588]; urethane [PMID 28818685]; valproic acid [PMID 15901671, 23179753, 25979313, 26272509, 27188386]; volatile organic compound [PMID 32699268].
PDLIM5 is in a complex with RORA.